Organism: Porphyromonas gingivalis (strain ATCC 33277 / DSM 20709 / CIP 103683 / JCM 12257 / NCTC 11834 / 2561)

Sub-pathway: deamido-NAD(+) from nicotinate D-ribonucleotide
Step 1 of 1: Probable nicotinate-nucleotide adenylyltransferase, gene nadD (PGN_2007), UniProt B2RMD0, EC 2.7.7.18
  nicotinate beta-D-ribonucleotide + ATP + H(+) = deamido-NAD(+) + diphosphate [RHEA:22860]
  Evidence for the pathway: by sequence model

Pathway: NAD(+) biosynthesis (cofactor biosynthesis) in Porphyromonas gingivalis (strain ATCC 33277 / DSM 20709 / CIP 103683 / JCM 12257 / NCTC 11834 / 2561).
